Reaction: H2O + N-Acetyl-D-glucosamine 6-phosphate <-> Acetate + D-Glucosamine 6-phosphate (SABIO-RK)

Bacillus subtilis: N-acetylglucosamine-6-phosphate deacetylase (EC 3.5.1.25), nagA (O34450). Source: Further studies on the regulation of amino sugar metabolism in bacillus subtilis (PMID 14343123).
  N-Acetyl-D-glucosamine 6-phosphate + H2O => Acetate + D-Glucosamine 6-phosphate; rate law Michaelis-Menten; pH 8.5; concentration(N-Acetyl-D-glucosamine 6-phosphate) 0 to 0.0005 M, concentration(unknown compound) 2 to 4 mg/ml, Km(N-Acetyl-D-glucosamine 6-phosphate) 0.0014 M
Escherichia coli: N-acetylglucosamine-6-phosphate deacetylase (EC 3.5.1.25), nagA (P0AF18). Source: The purification and properties of N-acetylglucosamine 6-phosphate deacetylase from Escherichia coli (PMID 4861885).
  H2O + N-Acetyl-D-glucosamine 6-phosphate => Acetate + D-Glucosamine 6-phosphate; rate law Michaelis-Menten; pH 8, 37 °C; Km(N-Acetyl-D-glucosamine 6-phosphate) 0.0008 M, concentration(unknown compound) 0.032 mg/ml, concentration(N-Acetyl-D-glucosamine 6-phosphate) 0.00025 to 0.0025 M
Rattus norvegicus: N-acetylglucosamine-6-phosphate deacetylase (EC 3.5.1.25), Amdhd2 (Q5BJY6). Source: Assay and properties of N-acetylglucosamine-6-phosphate deacetylase from rat liver (PMID 3674404).
  H2O + N-Acetyl-D-glucosamine 6-phosphate => D-Glucosamine 6-phosphate + Acetate; tissue liver; rate law Michaelis-Menten; pH 8, 37 °C; concentration(N-Acetyl-D-glucosamine 6-phosphate) 0.025 to 0.5 mg/ml, concentration(unknown compound) 0.2 mg/ml, Vmax 5.528e-08 mol s^-1 g^-1, Km(N-Acetyl-D-glucosamine 6-phosphate) 0.0003 M